Pathway figure: Dominance in the heme biosynthesis pathway
Paper: Gene Dosage Sensitivity and Human Genetic Diseases. Reiner A. Veitia, et al. J Inherit Metab Dis. 2025 Jul 09;48(4). PMC12240611, F1
Candidate Homo sapiens genes, from OCR of the figure and alias matching: ALAS1, ALAS2, ALAD, HMBS, UROS, UROD, CPOX, PPOX, FECH, AR

Caption: Dominance in the heme biosynthesis pathway. The figure highlights the sequence of enzymatic steps from glycine and succinyl‐CoA to the production of heme. The pathway spans mitochondrial and cytosolic processes. Key enzymes involved in each step are shown, along with associated genetic disorders such as porphyrias caused by enzymatic deficiencies (AR/D: autosomal recessive/dominant). The Online Mendelian Inheritance of Man (OMIM) numbers are displayed. HI of enzyme porphobilinogen deaminase leads to the accumulation of upstream 5‐aminolevulinate and porphobilinogen, which are neurotoxic
